Reaction: H(+) (MNXM1) + O2 (MNXM735438) + NADPH (MNXM738702) + 7,12-dimethyltetraphene (MNXM8204) = NADP(+) (MNXM5) + 1a,11b-Dihydro-4,9-dimethylbenz[a]anthra[3,4-b]oxirene (MNXM9729) + H2O (WATER)
Mass and charge balanced.
Compounds:
- H(+) (MNXM1; mnx:PROTON), H, charge 1, SMILES [H+]
- O2 (MNXM735438; chebi:15379), O2, charge 0, SMILES O=O
- NADPH (MNXM738702; chebi:57783), C21H26N7O17P3, charge -4, SMILES NC(=O)C1=CN([C@@H]2O[C@H](COP(=O)([O-])OP(=O)([O-])OC[C@H]3O[C@@H](N4C=NC5=C4N=CN=C5N)[C@H](OP(=O)([O-])[O-])[C@@H]3O)[C@@H](O)[C@H]2O)C=CC1
- 7,12-dimethyltetraphene (MNXM8204; chebi:254496), C20H16, charge 0, SMILES CC1=C2C=CC3=C(C=CC=C3)C2=C(C)C2=C1C=CC=C2
- NADP(+) (MNXM5; chebi:58349), C21H25N7O17P3, charge -3, SMILES NC(=O)C1=CC=C[N+]([C@@H]2O[C@H](COP(=O)([O-])OP(=O)([O-])OC[C@H]3O[C@@H](N4C=NC5=C4N=CN=C5N)[C@H](OP(=O)([O-])[O-])[C@@H]3O)[C@@H](O)[C@H]2O)=C1
- 1a,11b-Dihydro-4,9-dimethylbenz[a]anthra[3,4-b]oxirene (MNXM9729; chebi:82517), C20H16O, charge 0, SMILES CC1=C2C=CC3=C(C=CC4OC34)C2=C(C)C2=CC=CC=C21
- H2O (WATER; mnx:WATER), H2O, charge 0, SMILES [H]O[H]

The same reaction in each source database:
- BiGG: H2O H2O + Nicotinamide adenine dinucleotide phosphate + 7,12-Dimethylbenz[a]anthracene-3,4-oxide = 3 H+ + Nicotinamide adenine dinucleotide phosphate - reduced + O2 O2 + 7,12-Dimethylbenz[a]anthracene
- KEGG: 7,12-Dimethylbenz[a]anthracene + Oxygen + NADPH + H+ <=> 1a,11b-Dihydro-4,9-dimethylbenz[a]anthra[3,4-b]oxirene + H2O + NADP+
- ModelSEED: NADPH + O2 + H+ + 7,12-Dimethylbenz[a]anthracene = H2O + NADP + 1a,11b-Dihydro-4,9-dimethylbenz[a]anthra[3,4-b]oxirene
- VMH: O2 + h + Nicotinamide adenine dinucleotide phosphate - reduced + 7,12-Dimethylbenz[a]anthracene => Water + Nicotinamide adenine dinucleotide phosphate + 1A,11B-Dihydro-4,9-Dimethylbenz[A]Anthra[3,4-B]Oxirene
- VMH: O2 + h + Nicotinamide adenine dinucleotide phosphate - reduced + 7,12-Dimethylbenz[a]anthracene => Water + Nicotinamide adenine dinucleotide phosphate + 7,12-Dimethylbenz[A]Anthracene-3,4-Oxide

Names: RN0027; R09416; unspecific monooxygenase
EC numbers: 1.14.14.1 (unspecific monooxygenase)
Source identifiers: BiGG RN0027C, BiGG RN0027R, KEGG R09416, ModelSEED rxn16253, VMH HMR_7052, VMH RN0027C, VMH RN0027R
MetaNetX MNXR104052
